NAD(+) biosynthesis in Methanococcus maripaludis (strain C6 / ATCC BAA-1332)

Class: Cofactor biosynthesis

Sub-pathway: NAD(+) from nicotinamide D-ribonucleotide
Step 1 of 1: Nicotinamide-nucleotide adenylyltransferase, gene MmarC6_1092, UniProt A9A983, EC 2.7.7.1
  beta-nicotinamide D-ribonucleotide + ATP + H(+) = diphosphate + NAD(+) [RHEA:21360]
  Location: Cytoplasm
  Evidence for the pathway: by sequence model

Sub-pathway: iminoaspartate from L-aspartate (dehydrogenase route)
Step 1 of 1: L-aspartate dehydrogenase, gene nadX (MmarC6_0148), UniProt A9A7M3, EC 1.4.1.21
  L-aspartate + NADP(+) + H2O = oxaloacetate + NH4(+) + NADPH + H(+) [RHEA:11784]
  L-aspartate + NAD(+) + H2O = oxaloacetate + NH4(+) + NADH + H(+) [RHEA:11788]
  Evidence for the pathway: by sequence model
